Enzyme: furin
EC 3.4.21.75
Class: Hydrolases > Acting on peptide bonds (peptidases) > Serine endopeptidases
Also called: prohormone convertase; dibasic processing enzyme; PACE; paired basic amino acid cleaving enzyme; paired basic amino acid converting enzyme; serine proteinase PACE; PC1; SPC3; proprotein convertase

Reaction
  Release of mature proteins from their proproteins by cleavage of -Arg-Xaa-Yaa-Arg! bonds, where Xaa can by any amino acid and Yaa is Arg or Lys. Releases albumin, complement component C3 and von Willebrand factor from their respective precursors

Comment
  One of a group of peptidases in peptidase family S8 (subtilisin family) that is structurally and functionally similar to kexin. All are activated by Ca2+, contain Cys near the active site His, and are inhibited by p-mercuribenzoate. At least three related enzymes are recognized in mammals: PC2, PC3 and PC4, which have somewhat different specificities

Orthologs
  furin (FURIN, PCSK3, K01349): human FURIN

History
  EC 3.4.21.75 created 1993

References
  van de Ven WJ et al. Furin is a subtilisin-like proprotein processing enzyme in higher eukaryotes. Mol Biol Rep 14:265-75 (1990) PMID:2094803
  Van de Ven WJ et al. Furin: the prototype mammalian subtilisin-like proprotein-processing enzyme. Endoproteolytic cleavage at paired basic residues of proproteins of the eukaryotic secretory pathway. Enzyme 45:257-70 (1991) PMID:1843280
  Hatsuzawa K et al. Molecular and enzymatic properties of furin, a Kex2-like endoprotease involved in precursor cleavage at Arg-X-Lys/Arg-Arg sites. J Biochem (Tokyo) 111:296-301 (1992) PMID:1587790
  Seidah NG and Chretien M. Proprotein and prohormone convertases of the subtilisin family Recent developments and future perspectives. Trends Endocrinol Metab 3:133-40 (1992) PMID:18407092
  Steiner DF et al. The new enzymology of precursor processing endoproteases. J Biol Chem 267:23435-8 (1992) PMID:1429684
